Pathway figure: Uncovering the Metabolic and Stress Responses of Human Embryonic Stem Cells to FTH1 Gene Silencing
Paper: Uncovering the Metabolic and Stress Responses of Human Embryonic Stem Cells to FTH1 Gene Silencing. Luana Scaramuzzino, et al. Cells. 2021 Sep;10(9):2431. PMC8469604, F6
Possible Homo sapiens genes, matched automatically to the figure's text: KEAP1, HMOX1, NQO1, SOD1, SOD2, FTL, G6PD, PDK1, UCP2

Caption: Schematic diagram illustrating oxidative stress response mediated by FTH1 downregulation in hESCs. FTH1 (1) is the master scavenger molecule for intracellular iron homeostasis and its inactivation leads to imbalanced redox homeostasis due to intracellular iron accumulation (2) and ROS production (3). Surprisingly, in hESCs, a reduced expression of FTH1 expression is not associated with oxidative stress and ROS production. This phenomenon can be explained by three crucial findings: first, FTH1-silenced hESCs showed an enhanced transcriptional activity of Nrf2 (4–5) on key antioxidant target genes such as HIF-1, HMOX-1, NQO-1, GPX2/3/4, SOD1/2, FTL (6); second, we observed the activation of an alternative metabolic program from glycolysis (7–8) to pentose phosphate pathway (PPP) where the activity of the G6PD enzyme ensures the conversion of NADP+ to NADPH (9) involved in ROS neutralization; third, the mitochondrial metabolism was found to be inactive (10) in FTH1-silenced hESCs, as demonstrated by the upregulation of PDK1 and UCP2 genes (11), specifically involved in preventing pyruvate from entering the tricarboxylic acid cycle (TCA) (12).
